AVPR1A-OXTR complex
Homo sapiens, CORUM

Oxytocin/vasopressin receptors constitute a subgroup within the family of G-protein-coupled receptors, and include the oxytocin receptor, and the vasopressin receptor subtypes V1a, V1band V2. With the exception of the V2 receptor, which activates adenylyl cyclase in response to agonist binding, the remaining members of this group are able to activate phospholipase C (PMID: 15089977).

Functions: G protein-coupled receptor signaling pathway; phospholipase C-activating G protein-coupled receptor signaling pathway
Cell line: COS-7 cells
Purification: bioluminescence resonance energy transfer
Reference: PMID 15089977

Subunits (2):
- AVPR1A (arginine vasopressin receptor 1A): Vasopressin V1a receptor
- OXTR (oxytocin receptor): Oxytocin receptor
